5-hydroxytryptamine receptor 7 (HTR7, UniProt P34969)

Organism: Homo sapiens

Transport
Serotonin: Extracellular Space => Cytosol; transporter in Cell Membrane

Reactions it takes part in
5-hydroxytryptamine receptor 7 + Guanosine triphosphate => 5-hydroxytryptamine receptor 7 + Guanosine diphosphate + Guanine nucleotide-binding protein gamma-beta + Guanine nucleotide-binding protein alpha; catalysed by Guanine nucleotide-binding protein alpha-beta-gamma

Function
This is one of the several different receptors for 5- hydroxytryptamine (serotonin), a biogenic hormone that functions as a neurotransmitter, a hormone, and a mitogen. The activity of this receptor is mediated by G proteins that stimulate adenylate cyclase